Intracellular Signalling Through Histamine H2 Receptor and Histamine (SMP0000335, PW000449)

Organism: Homo sapiens
Category: Metabolite Pathway / Signaling

Description:
Histamine is an organic nitrogenous compound that is involved in local immune responses and it is a neurotransmitter for brain. Histamine can mediate various actions by interacting with histamine receptors (H1, H2, H3 and H4). The H2 receptor activates G(s) proteins which lead to the activation of adenylyl cyclase which produces the secondary messenger cAMP. cAMP activates PKA (protein kinase A) which phosphorylates downstream effectors that lead to a specific cellular response.

Reactions:
1. Cyclic AMP-responsive element-binding protein 1 (CREB1) => Cyclic AMP-responsive element-binding protein 1 (CREB1) + Phosphate; catalyst: cAMP-dependent protein kinase catalytic subunit beta (PRKACB); EC 2.7.11.11; in Nucleus
2. Cyclic AMP-responsive element-binding protein 1 (CREB1) + Phosphate => Cyclic AMP-responsive element-binding protein 1 (CREB1); catalyst: Serine/threonine-protein phosphatase PP1-alpha catalytic subunit (PPP1CA); EC 3.1.3.16; in Nucleus
3. Transport: Histamine [Extracellular Space] => Histamine [Cytosol]; transporter: Histamine H2 receptor (HRH2)
4. Ethylene-responsive transcription factor ESR1 (ESR1) => Phosphate + Ethylene-responsive transcription factor ESR1 (ESR1); catalyst: cAMP-dependent protein kinase catalytic subunit beta (PRKACB); EC 2.7.11.11; in Nucleus
5. Phosphate + Ethylene-responsive transcription factor ESR1 (ESR1) => Ethylene-responsive transcription factor ESR1 (ESR1); catalyst: Serine/threonine-protein phosphatase PP1-alpha catalytic subunit (PPP1CA); EC 3.1.3.16; in Nucleus
6. Adenosine triphosphate => Pyrophosphate + cAMP; in Cytosol
7. cAMP => cAMP-dependent protein kinase catalytic subunit beta (PRKACB) + cAMP; catalyst: cAMP-dependent protein kinase catalytic subunit beta (PRKACB); EC 2.7.11.11; in Cytosol
8. Histamine H2 receptor (HRH2) + Guanosine triphosphate => Guanine nucleotide-binding protein gamma-beta (GNB1, GNGT1) + Guanosine diphosphate + Histamine H2 receptor (HRH2) + Guanine nucleotide-binding protein G(s) subunit alpha isoforms short (GNAS); catalyst: Guanine nucleotide-binding protein alpha-beta-gamma (GNAS, GNB1, GNGT1); in Cytosol
9. Adenylate cyclase type 2 (ADCY2) + Guanine nucleotide-binding protein G(s) subunit alpha isoforms short (GNAS) => Adenylate cyclase type 2 (ADCY2) + Guanine nucleotide-binding protein G(s) subunit alpha isoforms short (GNAS) (the change is not specified); in Cytosol

Linked pathways:
Antibody production via cAMP; Gastric acid scretion via cAMP; Smooth muscle relaxation via cAMP; T-cell proliferation via cAMP; Cytokine production via cAMP

Proteins:
Gβ (GNB1, P62873); cAMP-dependent protein kinase catalytic subunit beta (PRKACB, P22694); Guanine nucleotide-binding protein G(T) subunit gamma-T1 (GNGT1, P63211); Serine/threonine-protein phosphatase PP1-alpha catalytic subunit (PPP1CA, P62136); Guanine nucleotide-binding protein G(s) subunit alpha isoforms short (GNAS, P63092); Ethylene-responsive transcription factor ESR1 (ESR1, Q9SAD4); Adenylate cyclase type 2 (ADCY2, Q08462); Cyclic AMP-responsive element-binding protein 1 (CREB1, P16220); Histamine H2 receptor (HRH2, P25021)

Metabolites:
Adenosine triphosphate; Guanosine diphosphate; Guanosine triphosphate; Histamine; Phosphate; Pyrophosphate; cAMP

References:
PMID 9725260, PMID 1714721, PMID 7755641, PMID 10371214, PMID 3093273, PMID 3131741, PMID 3127824, PMID 10819326, PMID 10931946, PMID 11714923, PMID 27108799, PMID 3095147, PMID 16710414